MNXR97820: Deoxyuridine transport in via proton symport

Reaction: PMF (MNXM01) [side 1] + 2'-deoxyuridine (MNXM492) [side 1] = PMF (MNXM01) [side 2] + 2'-deoxyuridine (MNXM492) [side 2]
Mass and charge balanced. Transport between compartments.
Compounds:
- PMF (MNXM01; mnx:PMF), H, charge 1, SMILES [H+]
- 2'-deoxyuridine (MNXM492; chebi:16450), C9H12N2O5, charge 0, SMILES O=C1C=CN([C@H]2C[C@H](O)[C@@H](CO)O2)C(=O)N1

The same reaction in each source database:
- BiGG DURIt2 (Deoxyuridine transport in via proton symport): Deoxyuridine [cytosol] + H+ [cytosol] = Deoxyuridine [extracellular] + H+ [extracellular]
- BiGG DURIt2pp (Deoxyuridine transport in via proton symport (periplasm)): Deoxyuridine [cytosol] + H+ [cytosol] = Deoxyuridine [periplasm] + H+ [periplasm]
- MetaCyc TRANS-RXN-108F (deoxyuridine:proton symport): H+ [outside] + 2'-deoxyuridine [outside] => H+ [inside] + 2'-deoxyuridine [inside]
- Rhea 29967: 2'-deoxyuridine(in) + H(+)(in) = 2'-deoxyuridine(out) + H(+)(out)
- ModelSEED rxn08376 (TRANS-RXN-108F.cp; Transport of deoxyuridine; deoxyuridine transport in via proton symport; deoxyuridine:proton symport; deoxyuridinetransportinviaprotonsymport): H+ [outside] + Deoxyuridine [outside] = H+ [inside] + Deoxyuridine [inside]
- ModelSEED rxn09685 (Transport of deoxyuridine, extracellular; TRANS-RXN-108F.cp; Transport of deoxyuridine; U184; deoxyuridine transport in via proton symport; deoxyuridine:proton symport; deoxyuridinetransportinviaprotonsymport): H+ [outside] + Deoxyuridine [outside] = H+ [inside] + Deoxyuridine [inside]
- VMH DURIt2: h [extracellular] + Deoxyuridine [extracellular] => h [cytosol] + Deoxyuridine [cytosol]
- VMH DURIt2pp: h [periplasm] + Deoxyuridine [periplasm] => h [cytosol] + Deoxyuridine [cytosol]
